MNXR199456: reaction in the MetaNetX namespace

Reaction: a crotonyl-[acp] + glycine = an (R)-3-[(carboxylmethyl)amino]butanoyl-[acp] + H(+)
Mass and charge balanced.
Compounds:
- a crotonyl-[acp] (MNXM1562825; metacycM:Crotonyl-ACP), C18H29N3O9PS*2, charge -1, SMILES [*]N[C@@H](COP(=O)([O-])OCC(C)(C)[C@@H](O)C(=O)NCCC(=O)NCCSC(=O)/C=C/C)C([*])=O
- glycine (MNXM29; chebi:57305), C2H5NO2, charge 0, SMILES [NH3+]CC(=O)[O-]
- an (R)-3-[(carboxylmethyl)amino]butanoyl-[acp] (MNXM1563088; metacycM:R-3-Carboxylmethylaminobutanoyl-ACP), C20H33N4O11PS*2, charge -2, SMILES [*]N[C@@H](COP(=O)([O-])OCC(C)(C)[C@@H](O)C(=O)NCCC(=O)NCCSC(=O)C[C@@H](C)NCC(=O)[O-])C([*])=O
- H(+) (MNXM1; mnx:PROTON), H, charge 1, SMILES [H+]

The same reaction in each source database:
- MetaCyc RXN-22661: glycine + a crotonyl-[acp] => an (R)-3-[(carboxylmethyl)amino]butanoyl-[acp] + H+
